L-isoleucine biosynthesis in Francisella philomiragia subsp. philomiragia (strain ATCC 25017 / CCUG 19701 / FSC 153 / O#319-036)

Class: Amino-acid biosynthesis

Sub-pathway: L-isoleucine from 2-oxobutanoate
Step 3 of 4: Dihydroxy-acid dehydratase, gene ilvD (Fphi_1547), UniProt B0TZC0, EC 4.2.1.9
  (2R)-2,3-dihydroxy-3-methylbutanoate => 3-methyl-2-oxobutanoate + H2O [RHEA:24809]
  (2R,3R)-2,3-dihydroxy-3-methylpentanoate => (S)-3-methyl-2-oxopentanoate + H2O [RHEA:27694]
  Cofactors: [2Fe-2S] cluster, Mg(2+)
  Evidence for the pathway: by sequence model
